Kinetic measurements of one enzymatic reaction
Sus scrofa: N-acylneuraminate cytidylyltransferase (EC 2.7.7.43). Source: The sialic acids. X. Purification and properties of cytidine 5`-monophosphosialic acid synthetase (PMID 4288894).
  - forward direction; tissue submaxillary gland; pH 9, 37 °C; concentration(N-Acylneuraminate) 0 to 0.02 M, Km(N-Acylneuraminate) 0.0008 M, concentration(unknown compound) 0.00188 mg/ml, concentration(CTP) 0.005 M
  - forward direction; tissue submaxillary gland; pH 9, 37 °C; concentration(CTP) 0 to 0.01 M, Km(CTP) 0.0006 M, concentration(unknown compound) 0.00188 mg/ml, concentration(N-Acylneuraminate) 0.005 M

Reaction: CTP + N-Acylneuraminate <-> Diphosphate + CMP-N-acylneuraminate (SABIO-RK)
KEGG Reaction: R02599
MetaNetX Reaction: MNXR147720
Rhea Reaction: 11345